DDX59 (Homo sapiens): relations recorded in Comparative Toxicogenomics Database
This database curates links between chemicals and genes. Its gene-to-gene pairs are inferred by rule, often only because both genes are linked to the same chemical, so the cited papers may not show a direct effect.

DDX59 has its expression controlled by DDX59-AS1 [PMID 33656867].
DDX59 has its state changed by OGA.
DDX59 is affected by 2-methylcholine [PMID 21179406]; FR900359 [PMID 37730182]; aflatoxin B1 [PMID 27153756]; all-trans-retinoic acid [PMID 21934132]; aristolochic acid A [PMID 33212167]; avobenzone [PMID 31016361]; benzo[a]pyrene [PMID 27901495]; caffeine [PMID 35688186]; cisplatin [PMID 27392435]; coumarin [PMID 35688186]; cyclosporin A [PMID 20106945, 25562108, 27989131]; dicrotophos [PMID 28302478]; doxorubicin [PMID 29803840]; enzyme inhibitor [PMID 23301498]; formaldehyde [PMID 23649840]; methyl methanesulfonate [PMID 23649840]; quercetin [PMID 35688186]; silicon dioxide [PMID 34973136]; sodium arsenite [PMID 25493608]; titanium dioxide [PMID 34973136]; valproic acid [PMID 23179753, 25192806, 25979313, 27188386, 28001369, 29154799].